Calcium (part 1 of 5)
Homo sapiens, Comparative Toxicogenomics Database, MeSH D002118

Calcium results in increased expression of mRNA:
- G6PC1, PDK4, PCK1, SLC2A2 (PMID 39507056)
- CCND1, CTNNB1, WNT5A (PMID 24658506)
- CALCA, IL6 (PMID 20682585)
- IVL, TGM1 (PMID 10469331)
- KRT1, LORICRIN (PMID 21524694)
- SCGB1A1 (PMID 16237193)

Calcium results in increased activity of protein:
- ANO1, BEST1 (PMID 25573456)
- KCNN2, KCNN3 (PMID 17486140)
- CASR (PMID 17041782)
- HTR1A (PMID 11356925)
- KLK8 (PMID 16800733)
- MYLK (PMID 10640419)
- NOS3 (PMID 22244921)
- PON1 (PMID 27132127)

Calcium results in increased expression of protein:
- G6PC1, PCK1, SLC2A2 (PMID 39507056)
- KRT1, LORICRIN (PMID 21524694)
- CTNNB1 (PMID 24658506)
- SCGB1A1 (PMID 16237193)

Calcium binds to protein:
- ALG2 (PMID 18997320)
- ALPP (PMID 16815919)
- CP (PMID 17242517)
- MGP (PMID 18369157)
- PCDH19 (PMID 18469813)
- S100A2 (PMID 17239974)

Calcium results in increased phosphorylation of protein:
- MAPK1, MAPK3 (PMID 17537980)
- CASR (PMID 17376781)
- PRKCE (PMID 21562303)

Calcium results in decreased activity of protein:
- ADCY5 (PMID 12065575)
- FXYD2 (PMID 11533133)
- KLK1 (PMID 15558947)

Calcium results in increased cleavage of protein:
- CAPN1 (PMID 31398423)
- CDK5R1 (PMID 18242949)

Calcium affects the expression of mRNA:
- FGF23 (PMID 16381997)
- MMP1 (PMID 17508023)

Calcium affects the expression of protein:
- FGF23 (PMID 15086938)
- MMP1 (PMID 17508023)

Calcium results in decreased expression of protein:
- PTH (PMID 6330156)
- TP53 (PMID 16043423)

Calcium results in decreased expression of mRNA:
- ADM (PMID 20682585)

Calcium affects the localization of protein:
- ESRRG (PMID 39507056)

Calcium deficiency results in increased activity of protein:
- MYLK (PMID 11054866)

Calcium results in increased stability of protein:
- SERPINE1 (PMID 21280127)

Calcium results in increased secretion of protein:
- WNT5A (PMID 24658506)

Interactions in context:
- Calcium deficiency inhibits the reaction [ABCB1 protein results in increased export of Xanthenes] (PMID 25862123)
- Calcium inhibits the reaction [Magnesium results in increased activity of ABCB1 protein] (PMID 2900677)
- Calcium deficiency inhibits the reaction [ABCB11 protein results in increased export of Taurocholic Acid] (PMID 25862123)
- Calcium deficiency inhibits the reaction [ABCC2 protein results in increased export of 5(6)-carboxy-2',7'-dichlorofluorescein] (PMID 25862123)
- Calcium inhibits the reaction [Miconazole results in increased activity of ADCY9 protein] (PMID 30607468)
- Tacrolimus inhibits the reaction [Calcium inhibits the reaction [Miconazole results in increased activity of ADCY9 protein]] (PMID 30607468)
- 5-methylurapidil inhibits the reaction [[Phenylephrine results in increased activity of ADRA1A protein] which results in increased abundance of Calcium] (PMID 16498073)
- [A 61603 results in increased activity of ADRA1A protein] which results in increased abundance of Calcium (PMID 16498073)
- Carvedilol inhibits the reaction [[Epinephrine results in increased activity of ADRA1A protein] which results in increased abundance of Calcium] (PMID 15306222)
- Carvedilol inhibits the reaction [[Phenylephrine results in increased activity of ADRA1A protein] which results in increased abundance of Calcium] (PMID 15306222)
- [Epinephrine binds to and results in increased activity of ADRA1A protein] which results in increased abundance of Calcium (PMID 20030735)
- [Epinephrine results in increased activity of ADRA1A protein] which results in increased abundance of Calcium (PMID 15306222)
- [Norepinephrine binds to and results in increased activity of ADRA1A protein] which results in increased abundance of Calcium (PMID 20030735)
- [Oxymetazoline binds to and results in increased activity of ADRA1A protein] which results in increased abundance of Calcium (PMID 20030735)
- Phentolamine inhibits the reaction [[Epinephrine results in increased activity of ADRA1A protein] which results in increased abundance of Calcium] (PMID 15306222)
- Phentolamine inhibits the reaction [[Phenylephrine results in increased activity of ADRA1A protein] which results in increased abundance of Calcium] (PMID 15306222)
- [Phenylephrine results in increased activity of ADRA1A protein] which results in increased abundance of Calcium (PMID 15306222, 16498073)
- Carvedilol inhibits the reaction [[Epinephrine results in increased activity of ADRA1B protein] which results in increased abundance of Calcium] (PMID 15306222)
- Carvedilol inhibits the reaction [[Phenylephrine results in increased activity of ADRA1B protein] which results in increased abundance of Calcium] (PMID 15306222)
- [Epinephrine binds to and results in increased activity of ADRA1B protein] which results in increased abundance of Calcium (PMID 20030735)
- [Epinephrine results in increased activity of ADRA1B protein] which results in increased abundance of Calcium (PMID 15306222)
- [Norepinephrine binds to and results in increased activity of ADRA1B protein] which results in increased abundance of Calcium (PMID 20030735)
- Phentolamine inhibits the reaction [[Epinephrine results in increased activity of ADRA1B protein] which results in increased abundance of Calcium] (PMID 15306222)
- Phentolamine inhibits the reaction [[Phenylephrine results in increased activity of ADRA1B protein] which results in increased abundance of Calcium] (PMID 15306222)
- [Phenylephrine results in increased activity of ADRA1B protein] which results in increased abundance of Calcium (PMID 15306222, 16498073)
- Carvedilol inhibits the reaction [[Epinephrine results in increased activity of ADRA1D protein] which results in increased abundance of Calcium] (PMID 15306222)
- Carvedilol inhibits the reaction [[Phenylephrine results in increased activity of ADRA1D protein] which results in increased abundance of Calcium] (PMID 15306222)
- [Epinephrine binds to and results in increased activity of ADRA1D protein] which results in increased abundance of Calcium (PMID 20030735)
- [Epinephrine results in increased activity of ADRA1D protein] which results in increased abundance of Calcium (PMID 15306222)
- [Norepinephrine binds to and results in increased activity of ADRA1D protein] which results in increased abundance of Calcium (PMID 20030735)
- Phentolamine inhibits the reaction [[Epinephrine results in increased activity of ADRA1D protein] which results in increased abundance of Calcium] (PMID 15306222)
- Phentolamine inhibits the reaction [[Phenylephrine results in increased activity of ADRA1D protein] which results in increased abundance of Calcium] (PMID 15306222)
- [Phenylephrine results in increased activity of ADRA1D protein] which results in increased abundance of Calcium (PMID 15306222)
- [Epinephrine binds to and results in increased activity of ADRA2A protein] which results in increased abundance of Calcium (PMID 20030735)
- [Norepinephrine binds to and results in increased activity of ADRA2A protein] which results in increased abundance of Calcium (PMID 20030735)
- [Epinephrine binds to and results in increased activity of ADRA2B protein] which results in increased abundance of Calcium (PMID 20030735)
- [Norepinephrine binds to and results in increased activity of ADRA2B protein] which results in increased abundance of Calcium (PMID 20030735)
- [Oxymetazoline binds to and results in increased activity of ADRA2B protein] which results in increased abundance of Calcium (PMID 20030735)
- [xylometazoline binds to and results in increased activity of ADRA2B protein] which results in increased abundance of Calcium (PMID 20030735)
- [Epinephrine binds to and results in increased activity of ADRA2C protein] which results in increased abundance of Calcium (PMID 20030735)
- [Norepinephrine binds to and results in increased activity of ADRA2C protein] which results in increased abundance of Calcium (PMID 20030735)
- ADRB2 protein promotes the reaction [Benzo(a)pyrene results in increased transport of Calcium] (PMID 22167199)
- [Benzo(a)pyrene binds to ADRB2 protein] which results in increased transport of Calcium (PMID 22167199)
- AGT protein results in increased uptake of Calcium (PMID 18331727)
- benidipine inhibits the reaction [AGT protein results in increased uptake of Calcium] (PMID 18331727)
- Mibefradil inhibits the reaction [AGT protein results in increased uptake of Calcium] (PMID 18331727)
- AKT1 protein affects the abundance of Calcium (PMID 16094411)
- AKT1 protein affects the susceptibility to Calcium (PMID 16094411)
- Calcium affects the reaction [P2RY1 protein results in increased phosphorylation of and results in increased activity of AKT1 protein] (PMID 16236484)
- [Calcium co-treated with Ionomycin] results in increased phosphorylation of AKT1 protein (PMID 28634229)
- CAMKK2 protein affects the reaction [[Calcium co-treated with Ionomycin] results in increased phosphorylation of AKT1 protein] (PMID 28634229)
- PDK1 protein affects the reaction [[Calcium co-treated with Ionomycin] results in increased phosphorylation of AKT1 protein] (PMID 28634229)
- PX-866 inhibits the reaction [[Calcium co-treated with Ionomycin] results in increased phosphorylation of AKT1 protein] (PMID 28634229)
- STO 609 inhibits the reaction [[Calcium co-treated with Ionomycin] results in increased phosphorylation of AKT1 protein] (PMID 28634229)
- W 7 inhibits the reaction [[Calcium co-treated with Ionomycin] results in increased phosphorylation of AKT1 protein] (PMID 28634229)
- Calcium affects the reaction [ALDH2 gene SNP affects the abundance of Lead] (PMID 28212632)
- Calcium promotes the reaction [L 708714 binds to ALOX5 protein] (PMID 7577949)
- 9-phenanthrol inhibits the reaction [Calcium results in increased activity of ANO1 protein] (PMID 25573456)
- Calcium binds to and results in increased activity of ANXA5 protein (PMID 11578147)
- Calcium promotes the reaction [Phosphatidylserines binds to ANXA5 protein] (PMID 16076491)
- AOC1 protein binds to Calcium (PMID 12072962)
- Calcium promotes the reaction [Clioquinol results in decreased expression of ATP2A2 mRNA] (PMID 33511738)
- Calcium promotes the reaction [Clioquinol results in decreased expression of ATP2A2 protein] (PMID 33511738)
- ATP2B1 protein results in increased export of Calcium (PMID 16452157)
- caloxin 1b1 inhibits the reaction [ATP2B1 protein results in increased export of Calcium] (PMID 16452157)
- ATP2B4 protein results in increased export of Calcium (PMID 16452157)
- caloxin 1b1 inhibits the reaction [ATP2B4 protein results in increased export of Calcium] (PMID 16452157)
- 2-(2-(4-(4-nitrobenzyloxy)phenyl)ethyl)isothiourea methanesulfonate inhibits the reaction [[kallidin, des-Arg(10)- results in increased activity of BDKRB1 protein] which results in increased abundance of Calcium] (PMID 15703175)
- [kallidin, des-Arg(10)- results in increased activity of BDKRB1 protein] which results in increased abundance of Calcium (PMID 15703175)
- Sodium affects the reaction [[kallidin, des-Arg(10)- results in increased activity of BDKRB1 protein] which results in increased abundance of Calcium] (PMID 15703175)
- BDKRB2 protein affects the reaction [KNG1 protein affects the abundance of Calcium] (PMID 18054572)
- 3,5-dichloro-N-(1-(2,2-dimethyltetrahydropyran-4-ylmethyl)-4-fluoropiperidin-4-ylmethyl)benzamide inhibits the reaction [Oxygen deficiency promotes the reaction [BDNF protein results in increased transport of Calcium]] (PMID 26095976)
- 3,5-dichloro-N-(1-(2,2-dimethyltetrahydropyran-4-ylmethyl)-4-fluoropiperidin-4-ylmethyl)benzamide promotes the reaction [Tetrodotoxin inhibits the reaction [Oxygen deficiency promotes the reaction [BDNF protein results in increased transport of Calcium]]] (PMID 26095976)
- BDNF protein results in increased transport of Calcium (PMID 26095976)
- Oxygen deficiency promotes the reaction [BDNF protein results in increased transport of Calcium] (PMID 26095976)
- Tetrodotoxin inhibits the reaction [Oxygen deficiency promotes the reaction [BDNF protein results in increased transport of Calcium]] (PMID 26095976)
- [Calcium binds to MGP protein] which binds to and results in decreased activity of BMP4 protein (PMID 18369157)
- [Edetic Acid inhibits the reaction [Calcium binds to MGP protein]] inhibits the reaction [MGP protein binds to BMP4 protein] (PMID 18369157)
- [C5 protein results in increased activity of and results in increased localization of SPHK1 protein] which results in increased abundance of Calcium (PMID 19284563, 19346296)
- Resveratrol inhibits the reaction [[C5 protein results in increased activity of and results in increased localization of SPHK1 protein] which results in increased abundance of Calcium] (PMID 19284563, 19346296)
- [CACNA1C protein co-treated with CACNB3 protein] results in increased transport of Calcium (PMID 12181424)
- CACNA1C protein results in increased transport of Calcium (PMID 15299022)
- [CACNA2D4 protein binds to CACNA1C protein binds to CACNB3 protein] which results in increased transport of Calcium (PMID 12181424)
- CACNA2D4 protein promotes the reaction [[CACNA1C protein co-treated with CACNB3 protein] results in increased transport of Calcium] (PMID 12181424)
- CACNA1E protein results in increased transport of Calcium (PMID 10669483)
- Cadmium inhibits the reaction [CACNA1E protein results in increased transport of Calcium] (PMID 10669483)
- Nickel inhibits the reaction [CACNA1E protein results in increased transport of Calcium] (PMID 10669483)
- Amiloride inhibits the reaction [CACNA1H protein results in increased transport of Calcium] (PMID 9930755)
- CACNA1H protein results in increased transport of Calcium (PMID 9930755)
- Mibefradil inhibits the reaction [CACNA1H protein results in increased transport of Calcium] (PMID 9930755)
- Nickel inhibits the reaction [CACNA1H protein results in increased transport of Calcium] (PMID 9930755)
- Calcium promotes the reaction [Lipopolysaccharides results in increased expression of CALCA mRNA] (PMID 20682585)
- Calcium affects the folding of [CALM1 protein binds to RYR1 protein modified form] (PMID 15381065)
- Calcium affects the reaction [CALM1 protein binds to and affects the activity of RYR1 protein] (PMID 15381065)
- [Ionomycin co-treated with Calcium co-treated with CAMK2D protein] results in increased activity of TRPM4 protein (PMID 33392831)
- [Caffeine co-treated with Alprazolam] promotes the reaction [Calcium results in increased activity of CAPN1 protein] (PMID 19490937)
- [Calcium co-treated with CAPN1 protein] results in increased degradation of TP73 protein modified form (PMID 21516125)
- [sodium arsenite results in increased abundance of Arsenic] promotes the reaction [[Calcium results in increased cleavage of CAPN1 protein] which results in increased degradation of CAPN1 protein] (PMID 31398423)
- Calcium deficiency inhibits the reaction [Dasatinib results in increased activity of CASP3 protein] (PMID 29803841)
- Calcium deficiency inhibits the reaction [Ionomycin results in increased activity of CASP3 protein] (PMID 29803841)
- 1-(2-(3-(4-methoxyphenyl)propoxy)-4-methoxyphenylethyl)-1H-imidazole inhibits the reaction [CASR protein results in increased uptake of Calcium] (PMID 21562303)
- 1-(6-((3-methoxyestra-1,3,5(10)-trien-17-yl)amino)hexyl)-1H-pyrrole-2,5-dione inhibits the reaction [CASR protein results in increased uptake of Calcium] (PMID 21562303)
- 2-aminoethoxydiphenyl borate inhibits the reaction [Calcium binds to and results in increased activity of CASR protein] (PMID 17041782)
- 2-aminoethoxydiphenyl borate inhibits the reaction [CASR protein results in increased uptake of Calcium] (PMID 21562303)
- [2-quinoxaline-carboxamide-N-adamantan-1-yl binds to and results in decreased activity of CASR protein] inhibits the reaction [Nickel results in increased abundance of Calcium] (PMID 19781536)
- bisindolylmaleimide I inhibits the reaction [NPS R-467 promotes the reaction [Calcium results in increased phosphorylation of CASR protein]] (PMID 17376781)
- [Calcium binds to and results in increased activity of CASR protein] which results in increased uptake of Calcium (PMID 17041782)
- Calcium Chloride promotes the reaction [Calcium results in increased phosphorylation of CASR protein] (PMID 17376781)
- CASR gene mutant form results in increased susceptibility to Calcium (PMID 11089548)
- CASR mutant form inhibits the reaction [Calcium results in increased expression of KRT1 mRNA] (PMID 24658506)
- CASR mutant form inhibits the reaction [Calcium results in increased expression of KRT1 protein] (PMID 24658506)
- CASR mutant form inhibits the reaction [Calcium results in increased expression of LORICRIN mRNA] (PMID 24658506)
- CASR mutant form inhibits the reaction [Calcium results in increased expression of LORICRIN protein] (PMID 24658506)
- CASR mutant form inhibits the reaction [Calcium results in increased expression of WNT5A protein] (PMID 24658506)
- CASR protein affects the reaction [Nickel results in increased abundance of Calcium] (PMID 19781536)
- CASR protein mutant form results in decreased susceptibility to Calcium (PMID 9011580)
- CASR protein mutant form results in increased susceptibility to Calcium (PMID 11701698, 7874174)
- [CASR protein mutant form results in increased susceptibility to Calcium] which results in increased abundance of Inositol 1,4,5-Trisphosphate (PMID 7874174)
- CASR protein promotes the reaction [TRPC6 protein results in increased uptake of Calcium] (PMID 21562303)
- CASR protein results in increased uptake of Calcium (PMID 21562303)
- chelerythrine inhibits the reaction [CASR protein results in increased uptake of Calcium] (PMID 21562303)
- Flufenamic Acid promotes the reaction [CASR protein results in increased uptake of Calcium] (PMID 21562303)
- Lanthanum inhibits the reaction [Calcium binds to and results in increased activity of CASR protein] (PMID 17041782)
- Lanthanum inhibits the reaction [CASR protein results in increased uptake of Calcium] (PMID 21562303)
- methyl-beta-cyclodextrin inhibits the reaction [CASR protein results in increased uptake of Calcium] (PMID 21562303)
- N-(2-chlorophenylpropyl)-1-(3-methoxyphenyl)ethylamine affects the reaction [CASR gene mutant form results in increased susceptibility to Calcium] (PMID 11089548)
- N-(2-chlorophenylpropyl)-1-(3-methoxyphenyl)ethylamine promotes the reaction [CASR protein results in increased susceptibility to Calcium] (PMID 11089548)
- NPS R-467 promotes the reaction [Calcium results in increased phosphorylation of CASR protein] (PMID 17376781)
- Pertussis Toxin inhibits the reaction [CASR protein results in increased uptake of Calcium] (PMID 21562303)
- [Spermine binds to and results in increased activity of CASR protein] which results in increased uptake of Calcium (PMID 17041782)
- CAT protein inhibits the reaction [Gadolinium promotes the reaction [TRPC5 protein results in increased transport of Calcium]] (PMID 21127073)
- CAT protein inhibits the reaction [Hydrogen Peroxide promotes the reaction [TRPC5 protein results in increased transport of Calcium]] (PMID 21127073)
- CAV3 protein affects the reaction [Potassium Chloride results in increased uptake of Calcium] (PMID 21294223)
- CCL11 protein results in increased uptake of Calcium (PMID 10984371)
- CCL13 protein results in increased uptake of Calcium (PMID 10984371)
- CCL2 protein results in increased abundance of Calcium (PMID 16771778)
- CCL2 protein results in increased uptake of Calcium (PMID 10984371)
- montelukast inhibits the reaction [CCL2 protein results in increased abundance of Calcium] (PMID 16771778)
- Piperidines analog inhibits the reaction [CCL2 protein results in increased uptake of Calcium] (PMID 10843593)
- Resveratrol inhibits the reaction [CCL2 protein affects the localization of Calcium] (PMID 16212921)
- Resveratrol inhibits the reaction [CCL3 protein affects the localization of Calcium] (PMID 16212921)
- CCL5 protein results in increased uptake of Calcium (PMID 10984371)
- CCL7 protein results in increased uptake of Calcium (PMID 10984371)
- Piperidines analog inhibits the reaction [CCL7 protein results in increased uptake of Calcium] (PMID 10843593)
- CCR10 protein affects the abundance of Calcium (PMID 12055238)
- CCR4 protein affects the abundance of Calcium (PMID 12055238)
- CCR8 protein affects the abundance of Calcium (PMID 12055238)
- CCR9 protein affects the abundance of Calcium (PMID 12055238)
- 1,3-dihydroxy-4,4,5,5-tetramethyl-2-(4-carboxyphenyl)tetrahydroimidazole inhibits the reaction [CD28 protein results in increased abundance of Calcium] (PMID 14607919)
- 2-aminoethoxydiphenylborane inhibits the reaction [CD28 protein results in increased abundance of Calcium] (PMID 14607919)
- 5-diisopropoxyphosphoryl-5-methyl-1-pyrroline-N-oxide inhibits the reaction [CD28 protein results in increased abundance of Calcium] (PMID 14607919)
- CD28 protein results in increased abundance of Calcium (PMID 14607919)
- manganese(III)-tetrakis(4-benzoic acid)porphyrin inhibits the reaction [CD28 protein results in increased abundance of Calcium] (PMID 14607919)
- calpeptin inhibits the reaction [Calcium results in increased cleavage of CDK5R1 protein] (PMID 18242949)
- Calcium affects the reaction [CERK protein results in increased phosphorylation of Ceramides] (PMID 16269826)
- [Capsaicin results in decreased phosphorylation of and results in increased activity of CFL1 protein] which results in increased import of Calcium (PMID 17303079)
- [Acetylcholine results in increased activity of CHRM1 protein] which results in increased abundance of Calcium (PMID 11527950)
- [Carbachol results in increased activity of CHRM1 protein] which results in increased abundance of Calcium (PMID 11527950)
- CHRM1 protein promotes the reaction [Methacholine Compounds results in increased abundance of Calcium] (PMID 12456425)
- [Pilocarpine results in increased activity of CHRM1 protein] which results in increased abundance of Calcium (PMID 11527950)
- [[1-(5-chloro-2,4-dimethoxyphenyl)-3-(5-methylisoxazol-3-yl)urea affects the activity of CHRNA7 protein] co-treated with [PNU-282987 binds to and results in increased activity of CHRNA7 protein]] results in increased uptake of Calcium (PMID 21715663)
- [[1-(5-chloro-2,4-dimethoxyphenyl)-3-(5-methylisoxazol-3-yl)urea affects the activity of CHRNA7 protein] which results in increased uptake of Calcium] inhibits the reaction [CHRNA7 protein results in decreased susceptibility to Okadaic Acid] (PMID 21715663)
- [Acetylcholine results in increased activity of CHRNA7 protein] which results in increased uptake of Calcium (PMID 21051662)
- [Bungarotoxins binds to and results in increased activity of CHRNA7 protein] which results in increased transport of Calcium (PMID 17709503)
- Bungarotoxins inhibits the reaction [[[1-(5-chloro-2,4-dimethoxyphenyl)-3-(5-methylisoxazol-3-yl)urea affects the activity of CHRNA7 protein] co-treated with [PNU-282987 binds to and results in increased activity of CHRNA7 protein]] results in increased uptake of Calcium] (PMID 21715663)
- Mecamylamine inhibits the reaction [[[1-(5-chloro-2,4-dimethoxyphenyl)-3-(5-methylisoxazol-3-yl)urea affects the activity of CHRNA7 protein] co-treated with [PNU-282987 binds to and results in increased activity of CHRNA7 protein]] results in increased uptake of Calcium] (PMID 21715663)
- [methyllycaconitine binds to and results in increased activity of CHRNA7 protein] which results in increased transport of Calcium (PMID 17709503)
- methyllycaconitine inhibits the reaction [[[1-(5-chloro-2,4-dimethoxyphenyl)-3-(5-methylisoxazol-3-yl)urea affects the activity of CHRNA7 protein] co-treated with [PNU-282987 binds to and results in increased activity of CHRNA7 protein]] results in increased uptake of Calcium] (PMID 21715663)
- methyllycaconitine promotes the reaction [[Nicotine results in increased activity of CHRNA7 protein] which results in increased transport of Calcium] (PMID 17709503)
- [Nicotine results in increased activity of CHRNA7 protein] which results in increased transport of Calcium (PMID 17709503)
- [PNU-282987 binds to and results in increased activity of CHRNA7 protein] which results in increased uptake of Calcium (PMID 21051662)
- [5-iodo-3-(2-azetidinylmethoxy)pyridine binds to and results in increased activity of CHRNB2 protein] which results in decreased uptake of Calcium (PMID 21715663)
- alpha-conotoxin MII inhibits the reaction [[5-iodo-3-(2-azetidinylmethoxy)pyridine binds to and results in increased activity of CHRNB2 protein] which results in decreased uptake of Calcium] (PMID 21715663)
- Calcium affects the reaction [[5-iodo-3-(2-azetidinylmethoxy)pyridine binds to and results in increased activity of CHRNB2 protein] which results in decreased susceptibility to Okadaic Acid] (PMID 21715663)
- Dihydro-beta-Erythroidine inhibits the reaction [[5-iodo-3-(2-azetidinylmethoxy)pyridine binds to and results in increased activity of CHRNB2 protein] which results in decreased uptake of Calcium] (PMID 21715663)
- Mecamylamine inhibits the reaction [[5-iodo-3-(2-azetidinylmethoxy)pyridine binds to and results in increased activity of CHRNB2 protein] which results in decreased uptake of Calcium] (PMID 21715663)
- CNR2 protein affects the reaction [glyceryl 2-arachidonate results in increased transport of Calcium] (PMID 10617657)
- Pertussis Toxin inhibits the reaction [CNR2 protein affects the reaction [glyceryl 2-arachidonate results in increased transport of Calcium]] (PMID 10617657)
- SR 144528 inhibits the reaction [CNR2 protein affects the reaction [glyceryl 2-arachidonate results in increased transport of Calcium]] (PMID 10617657)
- CTNNB1 mutant form inhibits the reaction [Calcium results in increased expression of KRT1 mRNA] (PMID 24658506)
- CTNNB1 mutant form inhibits the reaction [Calcium results in increased expression of KRT1 protein] (PMID 24658506)
- CTNNB1 mutant form inhibits the reaction [Calcium results in increased expression of LORICRIN mRNA] (PMID 24658506)
- CTNNB1 mutant form inhibits the reaction [Calcium results in increased expression of LORICRIN protein] (PMID 24658506)
- [CTSS protein results in increased cleavage of and results in decreased activity of CXCL10 protein] which results in decreased uptake of Calcium (PMID 25833952)
- [CTSS protein results in increased cleavage of and results in decreased activity of CXCL9 protein] which results in decreased uptake of Calcium (PMID 25833952)
- [CTSS protein results in increased cleavage of and results in increased activity of CXCL2 protein] which results in increased uptake of Calcium (PMID 25833952)
- [CTSS protein results in increased cleavage of and results in increased activity of CXCL5 protein] which results in increased uptake of Calcium (PMID 25833952)
- [CXCL10 protein binds to and results in increased activity of CXCR3 protein] which results in increased uptake of Calcium (PMID 25833952)
- CXCL12 protein results in increased uptake of Calcium (PMID 10984371, 11872090)
- Resveratrol inhibits the reaction [CXCL12 protein affects the localization of Calcium] (PMID 16212921)
- [CXCL2 protein modified form binds to and results in increased activity of CXCR2 protein] which results in increased uptake of Calcium (PMID 25833952)
- [CXCL5 protein modified form binds to and results in increased activity of CXCR2 protein] which results in increased uptake of Calcium (PMID 25833952)
- 1,2-bis(2-aminophenoxy)ethane N,N,N',N'-tetraacetic acid acetoxymethyl ester inhibits the reaction [[PLA2G1B protein results in increased abundance of Calcium] which results in increased expression of CXCL8 protein] (PMID 15528384)
- Calcium promotes the reaction [Neurotensin results in increased expression of CXCL8 mRNA] (PMID 17000667)
- CXCL8 protein affects the localization of and affects the abundance of Calcium (PMID 14505796)
